Pkp2: innate immunity interactions
Curated in InnateDB. Organism: Mus musculus.

- Ctnna3 physically associates with Pkp2 (physical association; Ctnna3 DNA). coimmunoprecipitation, heart, PMID 17535849